Reaction catalysed:
- Hydrolysis of proteins with specificity similar to that of pepsin A, but also cleaves 7-Cys(SO3H)-|-Gly-8 and 17-Leu-|-Val-18 in the B chain of insulin

This is EC 3.4.23.31, scytalidopepsin A.
Other names: Scytalidium aspartic proteinase A
Class: Hydrolases (EC 3.-.-.-) > Acting on peptide bonds (peptidases) (EC 3.4.-.-) > Aspartic endopeptidases (EC 3.4.23.-)
Comments:
- Isolated from the imperfect fungus Scytalidium lignicolum.
- Not inhibited by pepstatin-Ac, methyl 2-diazoacetamidohexanoate or 1,2-epoxy-3-(p-nitrophenyl)propane.
- A related enzyme from the same organism, proteinase C, is also insensitive to these inhibitors and has molecular weight 406 kDa.
